1,3-diacylglycerol

SwissLipids class SLM:000000506.
Abbreviation: 1,3-DAG
Parent class: Diacylglycerol
Formula: C5H6O5R2
SMILES: OC(COC([*])=O)COC([*])=O
ChEBI: CHEBI:47777
Subclasses: 1,3-diacyl-sn-glycerol
Lipid structures in the class: 741